XPOT (exportin, tRNA (nuclear export receptor for tRNAs))
Signalling relations curated in SPIKE. Organism: Homo sapiens.

Interacts with: RAN (Y2H) [PMID 17145710]; TNFRSF1B (Y2H) [PMID 14743216, 17145710]; EGFR (Y2H) [PMID 17145710]; MAP3K3 (Y2H) [PMID 14743216, 17145710]; TNFRSF1A (Y2H) [PMID 14743216, 17145710]